Possible Homo sapiens genes, matched automatically to the figure's text: SMAD4, SMAD3, SMAD2

Caption: Schematic representation of the TGF-β signaling pathway. TGFB exerts its action by forming dimers that bind to two copies of type II receptors (TGFBR-II) and two copies of type I receptors (TGFBR-I). Upon binding, TGFBR-I receptors are phosphorylated and activated by TGFBR-II receptors. The activated TGFBR-I receptors then phosphorylate the cytoplasmic transcription factors Smad2 and Smad3, which combine with Smad4 to form a trimer. This resultant complex translocates to the nucleus and regulates target gene expression.
Paper: Progress in Regenerative Medicine: Exploring Autologous Platelet Concentrates and Their Clinical Applications. Laura Giannotti, et al. Genes (Basel). 2023 Sep;14(9):1669. PMC10530962, F2
Pathway figure: Progress in Regenerative Medicine: Exploring Autologous Platelet Concentrates and Their Clinical Applications
